Automatic matches of the figure's words to Homo sapiens gene names (unchecked): SOX9, WT1, SRY, SF1

Caption: Mammalian sex determination: a molecular view. Factors implicated in formation of the bipotential gonad and differentiation of the ovary and testis are shown. Testis determination is initiated by SRY; however, molecular downstream targets of SRY and direct connections of SRY with other regulatory factors are undetermined. During testis differentiation, Sox9, SF-1 and WT-1 regulate MIS. SF-1 also directs expression of steroidogenic enzymes to produce testosterone and the Insl-3 factor, which is required for proper testis descent. Mutation of SRY, SOX9, SF-1, or WT1 leads to 46,XY sex-reversed females. An additional dose of the DAX1 gene (or increased DAX1 protein) is postulated to result in 46,XY sex reversal by direct antagonism of SF-1. By contrast, Wnt-4 blocks production of testosterone and therefore may block segments of the male program in the ovary. The placement of DMRT1 in this pathway remains uncertain. Cross-regulation of SRY, SOX9, SF-1, WT-1, and DAX1 may occur at multiple levels and is not depicted here.
Paper: New Solutions to an Ancient Riddle: Defining the Differences between Adam and Eve. Lori M. Roberts, et al. Am J Hum Genet. 1999 Oct;65(4):933-942. PMC1288263, F2
Pathway figure: Mammalian sex determination: a molecular view
